Curated chemical-gene interactions, Comparative Toxicogenomics Database (part 2 of 2)
Organism: Mus musculus

- 2-(4-morpholinyl)-8-phenyl-4H-1-benzopyran-4-one inhibits the reaction [Melatonin inhibits the reaction [[the compound results in increased abundance of Nickel] which results in decreased phosphorylation of MTOR protein]] (PMID 35568058)
- 2-(4-morpholinyl)-8-phenyl-4H-1-benzopyran-4-one promotes the reaction [[the compound results in increased abundance of Nickel] which results in decreased expression of MTOR mRNA] (PMID 35568058)
- 2-(4-morpholinyl)-8-phenyl-4H-1-benzopyran-4-one promotes the reaction [[the compound results in increased abundance of Nickel] which results in decreased phosphorylation of MTOR protein] (PMID 35568058)
- Melatonin inhibits the reaction [the compound results in decreased expression of MTOR mRNA] (PMID 36421005)
- Melatonin inhibits the reaction [[the compound results in increased abundance of Nickel] which results in decreased expression of MTOR mRNA] (PMID 35568058)
- Melatonin inhibits the reaction [[the compound results in increased abundance of Nickel] which results in decreased phosphorylation of MTOR protein] (PMID 35568058)
- [the compound results in increased abundance of Nickel] which results in decreased expression of MTOR mRNA (PMID 35568058)
- [the compound results in increased abundance of Nickel] which results in decreased phosphorylation of MTOR protein (PMID 35568058)
- TXNRD3 gene mutant form inhibits the reaction [Melatonin inhibits the reaction [the compound results in decreased expression of MTOR mRNA]] (PMID 36421005)
- TXNRD3 gene mutant form promotes the reaction [the compound results in decreased expression of MTOR mRNA] (PMID 36421005)
- Carnitine inhibits the reaction [the compound results in decreased expression of ND6 mRNA] (PMID 21419151)
- [the compound co-treated with Dactinomycin] results in increased stability of NDRG1 mRNA (PMID 10646848)
- the compound inhibits the reaction [Benzo(a)pyrene results in increased expression of NQO1 mRNA] (PMID 14645679)
- [the compound results in increased abundance of Nickel] which results in decreased expression of NRF1 mRNA (PMID 36794572)
- 2-(4-morpholinyl)-8-phenyl-4H-1-benzopyran-4-one inhibits the reaction [Melatonin inhibits the reaction [[the compound results in increased abundance of Nickel] which results in decreased expression of PIK3R1 mRNA]] (PMID 35568058)
- 2-(4-morpholinyl)-8-phenyl-4H-1-benzopyran-4-one promotes the reaction [[the compound results in increased abundance of Nickel] which results in decreased expression of PIK3R1 mRNA] (PMID 35568058)
- Melatonin inhibits the reaction [[the compound results in increased abundance of Nickel] which results in decreased expression of PIK3R1 mRNA] (PMID 35568058)
- [the compound results in increased abundance of Nickel] which results in decreased expression of PIK3R1 mRNA (PMID 35568058)
- [the compound results in increased abundance of Nickel] which affects the expression of and affects the localization of PINK1 protein (PMID 36794572)
- [the compound results in increased abundance of Nickel] which results in decreased expression of PPARGC1A mRNA (PMID 36794572)
- [the compound results in increased abundance of Nickel] which results in decreased expression of PPARGC1A protein (PMID 36794572)
- [the compound results in increased abundance of Nickel] which affects the expression of and affects the localization of PRKN protein (PMID 36794572)
- Dactinomycin inhibits the reaction [the compound results in increased expression of PTGS2 protein] (PMID 17065197)
- Melatonin inhibits the reaction [the compound results in increased expression of PTGS2 mRNA] (PMID 36421005)
- Melatonin inhibits the reaction [the compound results in increased expression of PTGS2 protein] (PMID 36421005)
- RELA affects the reaction [the compound results in increased expression of PTGS2 protein] (PMID 16982623)
- TXNRD3 gene mutant form inhibits the reaction [Melatonin inhibits the reaction [the compound results in increased expression of PTGS2 mRNA]] (PMID 36421005)
- TXNRD3 gene mutant form promotes the reaction [the compound results in increased expression of PTGS2 mRNA] (PMID 36421005)
- TXNRD3 gene mutant form promotes the reaction [the compound results in increased expression of PTGS2 protein] (PMID 36421005)
- Dinoprostone promotes the reaction [the compound results in increased expression of SLC16A3 mRNA] (PMID 27452194)
- Dinoprostone promotes the reaction [the compound results in increased expression of SLC2A1 mRNA] (PMID 27452194)
- the compound inhibits the reaction [SLC39A1 protein results in increased uptake of Zinc] (PMID 25089007)
- Acetylcysteine inhibits the reaction [[the compound results in increased abundance of Nickel] which results in increased phosphorylation of SMAD2 protein] (PMID 38488660)
- [the compound results in increased abundance of Nickel] which results in increased phosphorylation of SMAD2 mRNA (PMID 38488660)
- [the compound results in increased abundance of Nickel] which results in increased phosphorylation of SMAD2 protein (PMID 38488660)
- Acetylcysteine inhibits the reaction [[the compound results in increased abundance of Nickel] which results in increased phosphorylation of SMAD3 protein] (PMID 38488660)
- [the compound results in increased abundance of Nickel] which results in increased phosphorylation of SMAD3 mRNA (PMID 38488660)
- [the compound results in increased abundance of Nickel] which results in increased phosphorylation of SMAD3 protein (PMID 38488660)
- Melatonin inhibits the reaction [the compound results in decreased expression of SQSTM1 mRNA] (PMID 36421005)
- Melatonin inhibits the reaction [the compound results in decreased expression of SQSTM1 protein] (PMID 36421005)
- [the compound results in increased abundance of Nickel] which affects the expression of and affects the localization of SQSTM1 protein (PMID 36794572)
- TXNRD3 gene mutant form inhibits the reaction [Melatonin inhibits the reaction [the compound results in decreased expression of SQSTM1 mRNA]] (PMID 36421005)
- TXNRD3 gene mutant form promotes the reaction [the compound results in decreased expression of SQSTM1 mRNA] (PMID 36421005)
- TXNRD3 gene mutant form promotes the reaction [the compound results in decreased expression of SQSTM1 protein] (PMID 36421005)
- Melatonin inhibits the reaction [the compound results in decreased expression of TFAM protein] (PMID 21797922)
- [the compound results in increased abundance of Nickel] which results in decreased expression of TFAM mRNA (PMID 36794572)
- [the compound results in increased abundance of Nickel] which results in decreased expression of TFAM protein (PMID 36794572)
- Acetylcysteine inhibits the reaction [[the compound results in increased abundance of Nickel] which results in increased expression of TGFB1 protein] (PMID 38488660)
- [the compound results in increased abundance of Nickel] which results in increased expression of TGFB1 mRNA (PMID 38488660)
- [the compound results in increased abundance of Nickel] which results in increased expression of TGFB1 protein (PMID 38488660)
- TLR4 mutant form inhibits the reaction [the compound results in increased expression of TSLP protein] (PMID 24670797)
- Melatonin inhibits the reaction [the compound results in increased expression of TNF mRNA] (PMID 36421005)
- Melatonin inhibits the reaction [the compound results in increased expression of TNF protein] (PMID 36421005)
- TXNRD3 gene mutant form inhibits the reaction [Melatonin inhibits the reaction [the compound results in increased expression of TNF mRNA]] (PMID 36421005)
- TXNRD3 gene mutant form promotes the reaction [the compound results in increased expression of TNF mRNA] (PMID 36421005)
- TXNRD3 gene mutant form promotes the reaction [the compound results in increased expression of TNF protein] (PMID 36421005)
- Melatonin inhibits the reaction [the compound results in increased expression of TRP53 mRNA] (PMID 36421005)
- Melatonin inhibits the reaction [the compound results in increased expression of TRP53 protein] (PMID 36421005)
- TXNRD3 gene mutant form inhibits the reaction [Melatonin inhibits the reaction [the compound results in increased expression of TRP53 mRNA]] (PMID 36421005)
- TXNRD3 gene mutant form inhibits the reaction [Melatonin inhibits the reaction [the compound results in increased expression of TRP53 protein]] (PMID 36421005)
- TXNRD3 gene mutant form promotes the reaction [the compound results in increased expression of TRP53 mRNA] (PMID 36421005)
- TXNRD3 gene mutant form promotes the reaction [the compound results in increased expression of TRP53 protein] (PMID 36421005)
- lipopolysaccharide, Escherichia coli O111 B4 promotes the reaction [the compound results in increased expression of TSLP protein] (PMID 24670797)
- [the compound co-treated with Freund's Adjuvant] results in increased expression of TSLP mRNA (PMID 24670797)
- [the compound co-treated with Freund's Adjuvant] results in increased expression of TSLP protein (PMID 24670797)
- the compound promotes the reaction [lipopolysaccharide, Escherichia coli O111 B4 results in increased expression of TSLP protein] (PMID 24670797)
- TXNRD3 gene mutant form inhibits the reaction [Melatonin results in decreased susceptibility to the compound] (PMID 36421005)
- TXNRD3 gene mutant form results in increased susceptibility to the compound (PMID 36421005)
- Acetylcysteine inhibits the reaction [[the compound results in increased abundance of Nickel] which results in increased expression of VIM protein] (PMID 38488660)
- [the compound results in increased abundance of Nickel] which results in increased expression of VIM mRNA (PMID 38488660)
- [the compound results in increased abundance of Nickel] which results in increased expression of VIM protein (PMID 38488660)

Effects on cell and tissue processes:
- MIR210 mRNA affects the reaction [the compound results in decreased aconitate hydratase activity], in Brain, Cell Line, Tumor (PMID 24577088)
- the compound results in decreased aconitate hydratase activity, in Brain, Cell Line, Tumor (PMID 24577088)
- the compound affects ATP metabolic process, in Liver (PMID 34921910)
- [the compound affects ATP metabolic process] which results in decreased abundance of Adenosine Triphosphate, in Liver (PMID 34921910)
- 2-(4-morpholinyl)-8-phenyl-4H-1-benzopyran-4-one inhibits the reaction [Melatonin inhibits the reaction [[[the compound results in increased abundance of Nickel] which affects autophagosome assembly] which results in increased autophagosome]], in Neurons, Cell Line, Tumor (PMID 35568058)
- 2-(4-morpholinyl)-8-phenyl-4H-1-benzopyran-4-one promotes the reaction [[[the compound results in increased abundance of Nickel] which affects autophagosome assembly] which results in increased autophagosome], in Neurons, Cell Line, Tumor (PMID 35568058)
- Melatonin inhibits the reaction [[[the compound results in increased abundance of Nickel] which affects autophagosome assembly] which results in increased autophagosome], in Neurons, Cell Line, Tumor (PMID 35568058)
- [[the compound results in increased abundance of Nickel] which affects autophagosome assembly] which results in increased autophagosome, in Neurons, Cell Line, Tumor (PMID 35568058)
- [the compound results in increased abundance of Nickel] which affects autophagosome assembly, in Neurons, Cell Line, Tumor (PMID 35568058)
- Melatonin inhibits the reaction [[the compound results in increased abundance of Nickel] which affects cell morphogenesis], in Brain, Neurons (PMID 35568058)
- [the compound results in increased abundance of Nickel] which affects cell morphogenesis, in Brain, Neurons (PMID 35568058)
- [the compound co-treated with bromopyruvate] results in decreased cell population proliferation, in Brain, Cell Line, Tumor (PMID 24577088)
- [the compound co-treated with Deoxyglucose] results in decreased cell population proliferation, in Brain, Cell Line, Tumor (PMID 24577088)
- Acetylcysteine inhibits the reaction [[the compound results in increased abundance of Nickel] which results in increased detection of oxidative stress], in Lung (PMID 38488660)
- Acetylcysteine inhibits the reaction [[[the compound results in increased abundance of Nickel] which results in increased detection of oxidative stress] which results in decreased abundance of Glutathione], in Lung (PMID 38488660)
- Acetylcysteine inhibits the reaction [[[the compound results in increased abundance of Nickel] which results in increased detection of oxidative stress] which results in increased abundance of Malondialdehyde], in Lung (PMID 38488660)
- Melatonin inhibits the reaction [[[the compound results in increased abundance of Nickel] which affects detection of oxidative stress] which results in increased abundance of Malondialdehyde], in Neurons, Cell Line, Tumor (PMID 35568058)
- Melatonin inhibits the reaction [[[the compound results in increased abundance of Nickel] which affects detection of oxidative stress] which results in increased abundance of Malondialdehyde], in Brain (PMID 35568058)
- [[the compound results in increased abundance of Nickel] which affects detection of oxidative stress] which results in increased abundance of Malondialdehyde, in Neurons, Cell Line, Tumor (PMID 35568058)
- [[the compound results in increased abundance of Nickel] which affects detection of oxidative stress] which results in increased abundance of Malondialdehyde, in Brain (PMID 35568058)
- [the compound results in increased abundance of Nickel] which results in increased detection of oxidative stress, in Neurons, Cell Line, Tumor (PMID 35568058)
- [the compound results in increased abundance of Nickel] which results in increased detection of oxidative stress, in Lung (PMID 38488660)
- [[the compound results in increased abundance of Nickel] which results in increased detection of oxidative stress] which results in decreased abundance of Glutathione, in Lung (PMID 38488660)
- [[the compound results in increased abundance of Nickel] which results in increased detection of oxidative stress] which results in increased abundance of Malondialdehyde, in Lung (PMID 38488660)
- [[the compound results in increased abundance of Nickel] which results in increased detection of oxidative stress] which results in increased abundance of Reactive Oxygen Species, in Neurons, Cell Line, Tumor (PMID 35568058)
- the compound results in increased detection of oxidative stress, in Liver (PMID 34921910)
- [the compound results in increased abundance of Nickel] which affects drinking behavior (PMID 35568058)
- [the compound results in increased abundance of Nickel] which affects eating behavior (PMID 35568058)
- [the compound results in increased abundance of Nickel] which results in increased epithelial to mesenchymal transition, in Lung (PMID 38488660)
- Melatonin inhibits the reaction [the compound results in increased glutathione metabolic process], in Heart (PMID 36421005)
- Melatonin inhibits the reaction [[the compound results in increased glutathione metabolic process] which results in increased abundance of Glutathione Disulfide], in Heart (PMID 36421005)
- the compound affects glutathione metabolic process, in Liver (PMID 34921910)
- [the compound affects glutathione metabolic process] which results in decreased abundance of Glutathione, in Liver (PMID 34921910)
- the compound results in increased glutathione metabolic process, in Heart (PMID 36421005)
- [the compound results in increased glutathione metabolic process] which results in increased abundance of Glutathione Disulfide, in Heart (PMID 36421005)
- TXNRD3 gene mutant form inhibits the reaction [Melatonin inhibits the reaction [the compound results in increased glutathione metabolic process]], in Heart (PMID 36421005)
- TXNRD3 gene mutant form inhibits the reaction [Melatonin inhibits the reaction [[the compound results in increased glutathione metabolic process] which results in increased abundance of Glutathione Disulfide]], in Heart (PMID 36421005)
- TXNRD3 gene mutant form promotes the reaction [the compound results in increased glutathione metabolic process], in Heart (PMID 36421005)
- TXNRD3 gene mutant form promotes the reaction [[the compound results in increased glutathione metabolic process] which results in increased abundance of Glutathione Disulfide], in Heart (PMID 36421005)
- chromous chloride affects the reaction [the compound results in decreased glutathione peroxidase activity], in 3T3 Cells (PMID 30389395)
- the compound affects the reaction [chromous chloride results in decreased glutathione peroxidase activity], in 3T3 Cells (PMID 30389395)
- MIR210 mRNA affects the reaction [the compound results in increased hexokinase activity], in Brain, Cell Line, Tumor (PMID 24577088)
- the compound results in increased hexokinase activity, in Brain, Cell Line, Tumor (PMID 24577088)
- [the compound results in increased expression of GADD45A protein] which results in decreased JNK cascade, in Embryo, Mammalian, Fibroblasts, Cells, Cultured (PMID 23536762)
- Dinoprostone promotes the reaction [the compound results in increased lactic acid secretion], in Skin, Fibroblasts, Cells, Cultured (PMID 27452194)
- the compound results in increased lactic acid secretion, in Skin, Fibroblasts, Cells, Cultured (PMID 27452194)
- the compound results in increased L-aspartate:2-oxoglutarate aminotransferase activity, in Liver (PMID 34921910)
- [incomplete Freund's adjuvant co-treated with Freund's Adjuvant co-treated with the compound] results in increased leukocyte migration involved in inflammatory response, in Ear (PMID 21544193)
- [MAP2K6 protein results in increased susceptibility to the compound] which results in increased leukocyte migration involved in inflammatory response, in Ear (PMID 21544193)
- [the compound co-treated with Freund's Adjuvant] results in increased leukocyte migration involved in inflammatory response, in Ear (PMID 24670797)
- [the compound co-treated with incomplete Freund's adjuvant] results in increased leukocyte migration involved in inflammatory response, in Ear (PMID 24670797)
- [the compound results in increased abundance of Nickel] which results in increased leukocyte migration involved in inflammatory response, in Liver (PMID 36794572)
- [the compound results in increased abundance of Nickel] which results in increased leukocyte migration involved in inflammatory response, in Lung (PMID 38488660)
- chromous chloride affects the reaction [the compound results in increased lipid catabolic process], in 3T3 Cells (PMID 30389395)
- the compound affects lipid catabolic process, in Liver (PMID 34921910)
- [the compound affects lipid catabolic process] which results in increased abundance of Malondialdehyde, in Liver (PMID 34921910)
- the compound affects the reaction [chromous chloride results in increased lipid catabolic process], in 3T3 Cells (PMID 30389395)
- the compound results in increased lipid catabolic process, in 3T3 Cells (PMID 30389395)
- Melatonin inhibits the reaction [the compound results in increased lipid oxidation], in Heart (PMID 36421005)
- Melatonin inhibits the reaction [[the compound results in increased lipid oxidation] which results in increased abundance of Malondialdehyde], in Heart (PMID 36421005)
- the compound results in increased lipid oxidation, in Heart (PMID 36421005)
- [the compound results in increased lipid oxidation] which results in increased abundance of Malondialdehyde, in Heart (PMID 36421005)
- TXNRD3 gene mutant form inhibits the reaction [Melatonin inhibits the reaction [the compound results in increased lipid oxidation]], in Heart (PMID 36421005)
- TXNRD3 gene mutant form inhibits the reaction [Melatonin inhibits the reaction [[the compound results in increased lipid oxidation] which results in increased abundance of Malondialdehyde]], in Heart (PMID 36421005)
- TXNRD3 gene mutant form promotes the reaction [the compound results in increased lipid oxidation], in Heart (PMID 36421005)
- TXNRD3 gene mutant form promotes the reaction [[the compound results in increased lipid oxidation] which results in increased abundance of Malondialdehyde], in Heart (PMID 36421005)
- [the compound results in increased abundance of Nickel] which affects locomotion involved in locomotory behavior (PMID 35568058)
- [incomplete Freund's adjuvant co-treated with Freund's Adjuvant co-treated with the compound] results in increased mast cell degranulation, in Ear (PMID 21544193)
- the compound results in increased membrane lipid catabolic process, in Lung (PMID 9657286)
- the compound results in increased membrane lipid catabolic process, in Kidney (PMID 9657286)
- Vitamin A inhibits the reaction [the compound results in increased membrane lipid catabolic process], in Kidney (PMID 9657286)
- Vitamin A inhibits the reaction [the compound results in increased membrane lipid catabolic process], in Lung (PMID 9657286)
- Vitamin A promotes the reaction [the compound results in increased membrane lipid catabolic process], in Liver (PMID 9657286)
- the compound results in increased mitochondrial depolarization, in Hepatocytes, Mitochondria (PMID 34921910)
- the compound results in decreased mitochondrial respiratory chain complex III, in Liver, Mitochondria (PMID 34921910)
- the compound results in decreased mitochondrial respiratory chain complex II, succinate dehydrogenase complex (ubiquinone), in Liver, Mitochondria (PMID 34921910)
- [the compound results in increased abundance of Nickel] which affects mitochondrion organization, in Liver, Mitochondria (PMID 36794572)
- [the compound results in increased abundance of Nickel] which results in increased mitophagy, in Liver, Mitochondria (PMID 36794572)
- [[the compound results in increased abundance of Nickel] which results in increased mitophagy] which affects the localization of SQSTM1 protein, in Liver, Mitochondria (PMID 36794572)
- the compound results in decreased NADH dehydrogenase complex, in Liver, Mitochondria (PMID 34921910)
- MIR210 mRNA affects the reaction [the compound results in decreased NADH dehydrogenase (ubiquinone) activity], in Brain, Cell Line, Tumor (PMID 24577088)
- the compound results in decreased NADH dehydrogenase (ubiquinone) activity, in Brain, Cell Line, Tumor (PMID 24577088)
- Melatonin inhibits the reaction [the compound results in increased negative regulation of superoxide dismutase activity], in Heart (PMID 36421005)
- the compound results in increased negative regulation of superoxide dismutase activity, in Heart (PMID 36421005)
- TXNRD3 gene mutant form inhibits the reaction [Melatonin inhibits the reaction [the compound results in increased negative regulation of superoxide dismutase activity]], in Heart (PMID 36421005)
- TXNRD3 gene mutant form promotes the reaction [the compound results in increased negative regulation of superoxide dismutase activity], in Heart (PMID 36421005)
- [the compound results in increased expression of GADD45A protein] which results in decreased p38MAPK cascade, in Embryo, Mammalian, Fibroblasts, Cells, Cultured (PMID 23536762)
- the compound results in increased positive regulation of apoptotic process, in Heart (PMID 36421005)
- TXNRD3 gene mutant form promotes the reaction [the compound results in increased positive regulation of apoptotic process], in Heart (PMID 36421005)
- [Lipopolysaccharides co-treated with the compound] results in increased positive regulation of NLRP3 inflammasome complex assembly, in Bone Marrow, Macrophages, Cell Line, Transformed (PMID 24158569)
- 2-(4-morpholinyl)-8-phenyl-4H-1-benzopyran-4-one inhibits the reaction [Melatonin inhibits the reaction [[the compound results in increased abundance of Nickel] which affects protein lipidation]], in Neurons, Cell Line, Tumor (PMID 35568058)
- 2-(4-morpholinyl)-8-phenyl-4H-1-benzopyran-4-one promotes the reaction [[the compound results in increased abundance of Nickel] which affects protein lipidation], in Neurons, Cell Line, Tumor (PMID 35568058)
- Melatonin inhibits the reaction [[the compound results in increased abundance of Nickel] which affects protein lipidation], in Brain (PMID 35568058)
- Melatonin inhibits the reaction [[the compound results in increased abundance of Nickel] which affects protein lipidation], in Neurons, Cell Line, Tumor (PMID 35568058)
- [the compound results in increased abundance of Nickel] which affects protein lipidation, in Brain (PMID 35568058)
- [the compound results in increased abundance of Nickel] which affects protein lipidation, in Neurons, Cell Line, Tumor (PMID 35568058)
- [the compound results in increased abundance of Nickel] which results in increased protein lipidation, in Liver (PMID 36794572)
- chromous chloride affects the reaction [the compound results in increased reactive oxygen species biosynthetic process], in 3T3 Cells (PMID 30389395)
- Melatonin inhibits the reaction [the compound results in increased reactive oxygen species biosynthetic process], in Brain, Cell Line, Tumor (PMID 21797922)
- the compound affects the reaction [chromous chloride results in increased reactive oxygen species biosynthetic process], in 3T3 Cells (PMID 30389395)
- the compound results in increased reactive oxygen species biosynthetic process, in Brain, Cell Line, Tumor (PMID 21797922)
- the compound results in increased reactive oxygen species biosynthetic process, in 3T3 Cells (PMID 30389395)
- Melatonin inhibits the reaction [[[the compound results in increased abundance of Nickel] which affects reactive oxygen species metabolic process] which results in increased abundance of Reactive Oxygen Species], in Neurons, Cell Line, Tumor (PMID 35568058)
- the compound affects reactive oxygen species metabolic process, in Liver, Mitochondria (PMID 34921910)
- [the compound affects reactive oxygen species metabolic process] which results in increased abundance of Reactive Oxygen Species, in Liver, Mitochondria (PMID 34921910)
- [the compound affects reactive oxygen species metabolic process] which results in increased abundance of Reactive Oxygen Species, in Kidney, Mitochondria (PMID 38552765)
- [the compound affects reactive oxygen species metabolic process] which results in increased abundance of Reactive Oxygen Species, in Kidney, Cell Line, Mitochondria (PMID 38552765)
- [the compound results in increased abundance of Nickel] which affects reactive oxygen species metabolic process, in Neurons, Cell Line, Tumor (PMID 35568058)
- [[the compound results in increased abundance of Nickel] which affects reactive oxygen species metabolic process] which results in increased abundance of Reactive Oxygen Species, in Neurons, Cell Line, Tumor (PMID 35568058)
- the compound affects regulation of mitochondrial membrane potential, in Kidney (PMID 38552765)
- the compound affects regulation of mitochondrial membrane potential, in Kidney, Cell Line (PMID 38552765)
- the compound results in decreased respiratory chain complex IV, in Liver, Mitochondria (PMID 34921910)
- [Melatonin results in decreased response to nickel cation] which results in decreased susceptibility to the compound, in Heart (PMID 36421005)
- Melatonin inhibits the reaction [the compound results in increased superoxide anion generation], in Brain, Cell Line, Tumor (PMID 21797922)
- the compound results in increased superoxide anion generation, in Brain, Cell Line, Tumor (PMID 21797922)
- Acetylcysteine inhibits the reaction [[the compound results in increased abundance of Nickel] which results in decreased superoxide dismutase activity], in Lung (PMID 38488660)
- chromous chloride affects the reaction [the compound results in decreased superoxide dismutase activity], in 3T3 Cells (PMID 30389395)
- the compound affects the reaction [chromous chloride results in decreased superoxide dismutase activity], in 3T3 Cells (PMID 30389395)
- [the compound results in increased abundance of Nickel] which results in decreased superoxide dismutase activity, in Lung (PMID 38488660)

Compound: nickel chloride (MeSH C022838)
